Reaction: NADH (MNXM10) + 2 nitric oxide (MNXM1107902) + H(+) (MNXM1) + 2 O2 (MNXM735438) = 2 nitric acid (MNXM732399) + NAD(+) (MNXM8)
Mass and charge balanced.
Compounds:
- NADH (MNXM10; chebi:57945), C21H27N7O14P2, charge -2, SMILES NC(=O)C1=CN([C@@H]2O[C@H](COP(=O)([O-])OP(=O)([O-])OC[C@H]3O[C@@H](N4C=NC5=C4N=CN=C5N)[C@H](O)[C@@H]3O)[C@@H](O)[C@H]2O)C=CC1
- nitric oxide (MNXM1107902; chebi:16480), NO, charge 0, SMILES [N]=O
- H(+) (MNXM1; mnx:PROTON), H, charge 1, SMILES [H+]
- O2 (MNXM735438; chebi:15379), O2, charge 0, SMILES O=O
- nitric acid (MNXM732399; chebi:48107), HNO3, charge 0, SMILES [H]O[N+](=O)[O-]
- NAD(+) (MNXM8; chebi:57540), C21H26N7O14P2, charge -1, SMILES NC(=O)C1=CC=C[N+]([C@@H]2O[C@H](COP(=O)([O-])OP(=O)([O-])OC[C@H]3O[C@@H](N4C=NC5=C4N=CN=C5N)[C@H](O)[C@@H]3O)[C@@H](O)[C@H]2O)=C1

The same reaction in each source database:
- KEGG: 2 Nitric oxide + 2 Oxygen + NADH + H+ <=> 2 Nitrate + NAD+

Names: nitric oxide,NAD(P)H2:oxygen oxidoreductase; nitric oxide dioxygenase
EC numbers: 1.14.12.17 (nitric oxide dioxygenase)
Source identifiers: KEGG R05724
MetaNetX MNXR145791
